Pathway figure: Baicalein ameliorates osteoporosis via AKT/FOXO1 signaling
Paper: Baicalein ameliorates osteoporosis via AKT/FOXO1 signaling. Pan Cai, et al. Aging (Albany NY). 2021 Jul 15;13(13):17370-17379. PMC8312461, F5
Possible Mus musculus genes, matched automatically to the figure's text: ap, Ran, Ty, Ar, Susp

Caption: Baicalein-targeted genes in the top three KEGG pathways. The list of baicalein-targeted genes among (A) PI3K-AKT, MAPK, and p53 signaling pathway genes enriched in prostate cancer; (B) MAPK, p53, and ErbB signaling pathway genes enriched in bladder cancer, and (C) MAPK, p53, and mTOR signaling pathway genes enriched in pathways in cancer.
